MNXR177092: RXN-8141.c

Reaction: CMP + H(+) + CARDIOLIPIN = L-1-PHOSPHATIDYL-GLYCEROL + CDPDIACYLGLYCEROL
Mass and charge balanced.
Compounds:
- CMP (MNXM1103302; chebi:60377), C9H12N3O8P, charge -2, SMILES NC1=NC(=O)N([C@@H]2O[C@H](COP(=O)([O-])[O-])[C@@H](O)[C@H]2O)C=C1
- H(+) (MNXM1; mnx:PROTON), H, charge 1, SMILES [H+]
- CARDIOLIPIN (MNXM723666; seedM:cpd22513), C13H16O17P2*4, charge -2, SMILES [*]C(=O)OC[C@H](COP(=O)([O-])OCC(O)COP(=O)([O-])OC[C@@H](COC([*])=O)OC([*])=O)OC([*])=O
- L-1-PHOSPHATIDYL-GLYCEROL (MNXM730280; seedM:cpd27340), C8H12O10P*2, charge -1, SMILES [*]C(=O)OC[C@H](COP(=O)([O-])OC[C@@H](O)CO)OC([*])=O
- CDPDIACYLGLYCEROL (MNXM732257; seedM:cpd22517), C14H17N3O15P2*2, charge -2, SMILES [*]C(=O)OC[C@H](COP(=O)([O-])OP(=O)([O-])OC[C@H]1O[C@@H](N2C=CC(N)=NC2=O)[C@H](O)[C@@H]1O)OC([*])=O
EC numbers: 2.7.8.41 (cardiolipin synthase (CMP-forming))

The same reaction in each source database:
- ModelSEED rxn24650 (RXN-8141.c): CDPDIACYLGLYCEROL + L-1-PHOSPHATIDYL-GLYCEROL = CMP + H+ + CARDIOLIPIN
- ModelSEED rxn24651 (RXN-8141.m): CDPDIACYLGLYCEROL + L-1-PHOSPHATIDYL-GLYCEROL = CMP + H+ + CARDIOLIPIN
